UBE3D (ubiquitin-conjugating enzyme E2C binding protein)
Signalling relations curated in SPIKE. Organism: Homo sapiens.

Interacts with: ATP6V0D1 (IP) [PMID 16713569]